EC 1.6.1.5: proton-translocating NAD(P)+ transhydrogenase (BRENDA)
Synonyms: H+-TH, H+-thase, H+-transhydrogenase, nicotinamide adenine dinucleotide H +-transhydrogenase, nicotinamide nucleotide transhydrogenase, NNT, pntA, PntAB, pntB, proton translocating nicotinamide nucleotide transhydrogenase, proton translocating transhydrogenase, proton-pumping membrane protein transhydrogenase, proton-translocating nicotinamide nucleotide transhydrogenase, proton-translocating transhydrogenase, pyridine nucleotide transhydrogenase, transhydrogenase